7-carboxyadenylyl-7-carbaguanine + NH4(+) = 7-amido-7-carbaguanine + AMP + 2 H(+)
Rhea reaction RHEA:85179 (part 3 of 3)

Left side:
- 7-carboxyadenylyl-7-carbaguanine [7-carboxyadenylyl-7-carbaguanine(1−)]: CHEBI:234255; formula C17H17N9O9P, charge -1; SMILES Nc1nc2[nH]cc(C(=O)OP(=O)([O-])OC[C@H]3O[C@@H](n4cnc5c(N)ncnc54)[C@H](O)[C@@H]3O)c2c(=O)[nH]1
- NH4(+) [ammonium]: CHEBI:28938; formula H4N, charge 1; SMILES [NH4+]
Right side:
- 7-amido-7-carbaguanine [ADG]: CHEBI:190446; formula C7H7N5O2, charge 0; SMILES NC(=O)c1c[nH]c2nc(N)[nH]c(=O)c12
- AMP [adenosine 5'-monophosphate(2−)]: CHEBI:456215; formula C10H12N5O7P, charge -2; SMILES Nc1ncnc2c1ncn2[C@@H]1O[C@H](COP(=O)([O-])[O-])[C@@H](O)[C@H]1O
- 2 x H(+) [hydron]: CHEBI:15378; formula H, charge 1; SMILES [H+]
Reaction SMILES (left to right): NC1=NC=NC2=C1/N=C\N2[C@@H]1O[C@H](COP(=O)([O-])OC(=O)C2=CNC3=C2C(=O)N/C(N)=N\3)[C@@H](O)[C@H]1O.[H][N+]([H])([H])[H]>>NC(=O)C1=CNC2=C1C(=O)NC(N)=N2.NC1=NC=NC2=C1N=CN2[C@@H]1O[C@H](COP(=O)([O-])[O-])[C@@H](O)[C@H]1O.[H+].[H+]
Status: approved, chemically balanced.
Cross-references: MetaCyc RXN-25372
Comment: RHEA:85179 part of RHEA:27982

- Pseudomonas putida (Arthrobacter siderocapsulatus): queC, 7-cyano-7-deazaguanine synthase (Q9WWW8; physiological direction left-to-right; by sequence model)
- Pseudomonas putida (strain ATCC 47054 / DSM 6125 / CFBP 8728 / NCIMB 11950 / KT2440): queC, 7-cyano-7-deazaguanine synthase (Q88NI3; physiological direction left-to-right; by sequence model)
- Pseudomonas putida (strain ATCC 700007 / DSM 6899 / JCM 31910 / BCRC 17059 / LMG 24140 / F1): queC, 7-cyano-7-deazaguanine synthase (A5VZV6; physiological direction left-to-right; by sequence model)
- Pseudomonas putida (strain GB-1): queC, 7-cyano-7-deazaguanine synthase (B0KTI3; physiological direction left-to-right; by sequence model)
- Pseudomonas putida (strain W619): queC, 7-cyano-7-deazaguanine synthase (B1JD61; physiological direction left-to-right; by sequence model)
- Pseudomonas savastanoi pv. phaseolicola (strain 1448A / Race 6) (Pseudomonas syringae pv. phaseolicola (strain 1448A / Race 6)): queC, 7-cyano-7-deazaguanine synthase (Q48FD4; physiological direction left-to-right; by sequence model)
- Pseudomonas syringae pv. syringae (strain B728a): queC, 7-cyano-7-deazaguanine synthase (Q4ZWK2; physiological direction left-to-right; by sequence model)
- Pseudomonas syringae pv. tomato (strain ATCC BAA-871 / DC3000): queC, 7-cyano-7-deazaguanine synthase (Q87Y44; physiological direction left-to-right; by sequence model)
- Psychrobacter arcticus (strain DSM 17307 / VKM B-2377 / 273-4): queC, 7-cyano-7-deazaguanine synthase (Q4FTN4; physiological direction left-to-right; by sequence model)
- Psychrobacter cryohalolentis (strain ATCC BAA-1226 / DSM 17306 / VKM B-2378 / K5): queC, 7-cyano-7-deazaguanine synthase (Q1QCP3; physiological direction left-to-right; by sequence model)
- Psychrobacter sp. (strain PRwf-1): queC, 7-cyano-7-deazaguanine synthase (A5WGB5; physiological direction left-to-right; by sequence model)
- Psychromonas ingrahamii (strain DSM 17664 / CCUG 51855 / 37): queC, 7-cyano-7-deazaguanine synthase (A1STX3; physiological direction left-to-right; by sequence model)
- Pyrobaculum aerophilum (strain ATCC 51768 / DSM 7523 / JCM 9630 / CIP 104966 / NBRC 100827 / IM2): queC, 7-cyano-7-deazaguanine synthase (Q8ZVX7; physiological direction left-to-right; by sequence model)
- Pyrococcus abyssi (strain GE5 / Orsay): queC, 7-cyano-7-deazaguanine synthase (Q9V2I3; physiological direction left-to-right; by sequence model)
- Pyrococcus furiosus (strain ATCC 43587 / DSM 3638 / JCM 8422 / Vc1): queC, 7-cyano-7-deazaguanine synthase (Q8U4N3; physiological direction left-to-right; by sequence model)
- Pyrococcus horikoshii (strain ATCC 700860 / DSM 12428 / JCM 9974 / NBRC 100139 / OT-3): queC, 7-cyano-7-deazaguanine synthase (O57836; physiological direction left-to-right; by sequence model)
- Ralstonia nicotianae (strain ATCC BAA-1114 / GMI1000) (Ralstonia solanacearum): queC, 7-cyano-7-deazaguanine synthase (Q8Y1F2; physiological direction left-to-right; by sequence model)
- Ralstonia pickettii (strain 12J): queC, 7-cyano-7-deazaguanine synthase (B2U7H6; physiological direction left-to-right; by sequence model)
- Rhizobium etli (strain ATCC 51251 / DSM 11541 / JCM 21823 / NBRC 15573 / CFN 42): queC, 7-cyano-7-deazaguanine synthase (Q2K3X0; physiological direction left-to-right; by sequence model)
- Rhizobium etli (strain CIAT 652): queC, 7-cyano-7-deazaguanine synthase (B3Q0Y0; physiological direction left-to-right; by sequence model)
- Rhizobium johnstonii (strain DSM 114642 / LMG 32736 / 3841) (Rhizobium leguminosarum bv. viciae): queC, 7-cyano-7-deazaguanine synthase (Q1MBE0; physiological direction left-to-right; by sequence model)
- Rhizobium leguminosarum bv. trifolii (strain WSM2304): queC, 7-cyano-7-deazaguanine synthase (B5ZR38; physiological direction left-to-right; by sequence model)
- Rhizobium meliloti (strain 1021) (Ensifer meliloti) (Sinorhizobium meliloti): queC, 7-cyano-7-deazaguanine synthase (Q92UN9; physiological direction left-to-right; by sequence model)
- Rhizobium rhizogenes (strain K84 / ATCC BAA-868) (Agrobacterium radiobacter): queC, 7-cyano-7-deazaguanine synthase (B9JLH9; physiological direction left-to-right; by sequence model)
- Rhizorhabdus wittichii (strain DSM 6014 / CCUG 31198 / JCM 15750 / NBRC 105917 / EY 4224 / RW1) (Sphingomonas wittichii): queC, 7-cyano-7-deazaguanine synthase (A5V652; physiological direction left-to-right; by sequence model)
- Rhodopirellula baltica (strain DSM 10527 / NCIMB 13988 / SH1): queC, 7-cyano-7-deazaguanine synthase (Q7UFU6; physiological direction left-to-right; by sequence model)
- Rhodopseudomonas palustris (strain ATCC BAA-98 / CGA009): queC, 7-cyano-7-deazaguanine synthase (Q6N608; physiological direction left-to-right; by sequence model)
- Rhodopseudomonas palustris (strain BisA53): queC, 7-cyano-7-deazaguanine synthase (Q07ML3; physiological direction left-to-right; by sequence model)
- Rhodopseudomonas palustris (strain BisB18): queC, 7-cyano-7-deazaguanine synthase (Q213Y7; physiological direction left-to-right; by sequence model)
- Rhodopseudomonas palustris (strain BisB5): queC, 7-cyano-7-deazaguanine synthase (Q136L0; physiological direction left-to-right; by sequence model)
- Rhodopseudomonas palustris (strain HaA2): queC2, 7-cyano-7-deazaguanine synthase 2 (Q2IUE0; physiological direction left-to-right; by sequence model); queC1, 7-cyano-7-deazaguanine synthase 1 (Q2IWJ9; physiological direction left-to-right; by sequence model)
- Rhodopseudomonas palustris (strain TIE-1): queC, 7-cyano-7-deazaguanine synthase (B3QKK5; physiological direction left-to-right; by sequence model)
- Rhodospirillum rubrum (strain ATCC 11170 / ATH 1.1.1 / DSM 467 / LMG 4362 / NCIMB 8255 / S1): queC, 7-cyano-7-deazaguanine synthase (Q2RSY8; physiological direction left-to-right; by sequence model)
- Rickettsia africae (strain ESF-5): queC, 7-cyano-7-deazaguanine synthase (C3PLH1; physiological direction left-to-right; by sequence model)
- Rickettsia akari (strain Hartford): queC, 7-cyano-7-deazaguanine synthase (A8GPK3; physiological direction left-to-right; by sequence model)
- Rickettsia bellii (strain OSU 85-389): queC, 7-cyano-7-deazaguanine synthase (A8GVR7; physiological direction left-to-right; by sequence model)
- Rickettsia bellii (strain RML369-C): queC, 7-cyano-7-deazaguanine synthase (Q1RJ87; physiological direction left-to-right; by sequence model)
- Rickettsia canadensis (strain McKiel): queC, 7-cyano-7-deazaguanine synthase (A8EZR4; physiological direction left-to-right; by sequence model)
- Rickettsia conorii (strain ATCC VR-613 / Malish 7): queC, 7-cyano-7-deazaguanine synthase (Q92GQ2; physiological direction left-to-right; by sequence model)
- Rickettsia felis (strain ATCC VR-1525 / URRWXCal2) (Rickettsia azadi): queC, 7-cyano-7-deazaguanine synthase (Q4UMZ0; physiological direction left-to-right; by sequence model)
- Rickettsia massiliae (strain Mtu5): queC, 7-cyano-7-deazaguanine synthase (A8F2I5; physiological direction left-to-right; by sequence model)
- Rickettsia peacockii (strain Rustic): queC, 7-cyano-7-deazaguanine synthase (C4K2L7; physiological direction left-to-right; by sequence model)
- Rickettsia prowazekii (strain Madrid E): queC, 7-cyano-7-deazaguanine synthase (Q9ZCM9; physiological direction left-to-right; by sequence model)
- Rickettsia rickettsii (strain Iowa): queC, 7-cyano-7-deazaguanine synthase (B0BUW5; physiological direction left-to-right; by sequence model)
- Rickettsia rickettsii (strain Sheila Smith): queC, 7-cyano-7-deazaguanine synthase (A8GTC6; physiological direction left-to-right; by sequence model)
- Rickettsia typhi (strain ATCC VR-144 / Wilmington): queC, 7-cyano-7-deazaguanine synthase (Q68W43; physiological direction left-to-right; by sequence model)
- Ruegeria pomeroyi (strain ATCC 700808 / DSM 15171 / DSS-3) (Silicibacter pomeroyi): queC, 7-cyano-7-deazaguanine synthase (Q5LM13; physiological direction left-to-right; by sequence model)
- Ruegeria sp. (strain TM1040) (Silicibacter sp.): queC, 7-cyano-7-deazaguanine synthase (Q1GEY7; physiological direction left-to-right; by sequence model)
- Ruthia magnifica subsp. Calyptogena magnifica: queC, 7-cyano-7-deazaguanine synthase (A1AWK9; physiological direction left-to-right; by sequence model)
- Saccharolobus solfataricus (strain ATCC 35092 / DSM 1617 / JCM 11322 / P2) (Sulfolobus solfataricus): queC, 7-cyano-7-deazaguanine synthase (Q981C9; physiological direction left-to-right; by sequence model)
- Saccharophagus degradans (strain 2-40 / ATCC 43961 / DSM 17024): queC, 7-cyano-7-deazaguanine synthase (Q21HP4; physiological direction left-to-right; by sequence model)
- Salmonella agona (strain SL483): queC, 7-cyano-7-deazaguanine synthase (B5EXJ5; physiological direction left-to-right; by sequence model)
- Salmonella arizonae (strain ATCC BAA-731 / CDC346-86 / RSK2980): queC, 7-cyano-7-deazaguanine synthase (A9MM16; physiological direction left-to-right; by sequence model)
- Salmonella choleraesuis (strain SC-B67): queC, 7-cyano-7-deazaguanine synthase (Q57SA8; physiological direction left-to-right; by sequence model)
- Salmonella dublin (strain CT_02021853): queC, 7-cyano-7-deazaguanine synthase (B5FKW0; physiological direction left-to-right; by sequence model)
- Salmonella enteritidis PT4 (strain P125109): queC, 7-cyano-7-deazaguanine synthase (B5QU45; physiological direction left-to-right; by sequence model)
- Salmonella gallinarum (strain 287/91 / NCTC 13346): queC, 7-cyano-7-deazaguanine synthase (B5R6V6; physiological direction left-to-right; by sequence model)
- Salmonella heidelberg (strain SL476): queC, 7-cyano-7-deazaguanine synthase (B4T9F0; physiological direction left-to-right; by sequence model)
- Salmonella newport (strain SL254): queC, 7-cyano-7-deazaguanine synthase (B4SWU8; physiological direction left-to-right; by sequence model)
- Salmonella paratyphi A (strain AKU_12601): queC, 7-cyano-7-deazaguanine synthase (B5BD76; physiological direction left-to-right; by sequence model)
- Salmonella paratyphi A (strain ATCC 9150 / SARB42): queC, 7-cyano-7-deazaguanine synthase (Q5PFP1; physiological direction left-to-right; by sequence model)
- Salmonella paratyphi B (strain ATCC BAA-1250 / SPB7): queC, 7-cyano-7-deazaguanine synthase (A9MWC2; physiological direction left-to-right; by sequence model)
- Salmonella paratyphi C (strain RKS4594): queC, 7-cyano-7-deazaguanine synthase (C0Q7Y0; physiological direction left-to-right; by sequence model)
- Salmonella schwarzengrund (strain CVM19633): queC, 7-cyano-7-deazaguanine synthase (B4TMD3; physiological direction left-to-right; by sequence model)
- Salmonella typhi: queC, 7-cyano-7-deazaguanine synthase (Q8XEU3; physiological direction left-to-right; by sequence model)
- Salmonella typhimurium (strain LT2 / SGSC1412 / ATCC 700720): queC, 7-cyano-7-deazaguanine synthase (Q7CR22; physiological direction left-to-right; by sequence model)
- Serratia proteamaculans (strain 568): queC, 7-cyano-7-deazaguanine synthase (A8GAR6; physiological direction left-to-right; by sequence model)
- Shewanella amazonensis (strain ATCC BAA-1098 / SB2B): queC, 7-cyano-7-deazaguanine synthase (A1S6M5; physiological direction left-to-right; by sequence model)
- Shewanella baltica (strain OS185): queC, 7-cyano-7-deazaguanine synthase (A6WN68; physiological direction left-to-right; by sequence model)
- Shewanella baltica (strain OS195): queC, 7-cyano-7-deazaguanine synthase (A9L185; physiological direction left-to-right; by sequence model)
- Shewanella baltica (strain OS223): queC, 7-cyano-7-deazaguanine synthase (B8E544; physiological direction left-to-right; by sequence model)
- Shewanella denitrificans (strain OS217 / ATCC BAA-1090 / DSM 15013): queC, 7-cyano-7-deazaguanine synthase (Q12MM8; physiological direction left-to-right; by sequence model)
- Shewanella frigidimarina (strain NCIMB 400): queC, 7-cyano-7-deazaguanine synthase (Q082U2; physiological direction left-to-right; by sequence model)
- Shewanella halifaxensis (strain HAW-EB4): queC, 7-cyano-7-deazaguanine synthase (B0TSC0; physiological direction left-to-right; by sequence model)
- Shewanella loihica (strain ATCC BAA-1088 / PV-4): queC, 7-cyano-7-deazaguanine synthase (A3QEN0; physiological direction left-to-right; by sequence model)
- Shewanella oneidensis (strain ATCC 700550 / JCM 31522 / CIP 106686 / LMG 19005 / NCIMB 14063 / MR-1): queC, 7-cyano-7-deazaguanine synthase (Q8EE85; physiological direction left-to-right; by sequence model)
- Shewanella pealeana (strain ATCC 700345 / ANG-SQ1): queC, 7-cyano-7-deazaguanine synthase (A8H532; physiological direction left-to-right; by sequence model)
- Shewanella piezotolerans (strain WP3 / JCM 13877): queC, 7-cyano-7-deazaguanine synthase (B8CM62; physiological direction left-to-right; by sequence model)
- Shewanella putrefaciens (strain CN-32 / ATCC BAA-453): queC, 7-cyano-7-deazaguanine synthase (A4Y6J4; physiological direction left-to-right; by sequence model)
- Shewanella sediminis (strain HAW-EB3): queC, 7-cyano-7-deazaguanine synthase (A8FUY4; physiological direction left-to-right; by sequence model)
- Shewanella sp. (strain ANA-3): queC, 7-cyano-7-deazaguanine synthase (A0KX75; physiological direction left-to-right; by sequence model)
- Shewanella sp. (strain MR-4): queC, 7-cyano-7-deazaguanine synthase (Q0HII5; physiological direction left-to-right; by sequence model)
- Shewanella sp. (strain MR-7): queC, 7-cyano-7-deazaguanine synthase (Q0HVF0; physiological direction left-to-right; by sequence model)
- Shewanella sp. (strain W3-18-1): queC, 7-cyano-7-deazaguanine synthase (A1RJY8; physiological direction left-to-right; by sequence model)
- Shigella boydii serotype 18 (strain CDC 3083-94 / BS512): queC, 7-cyano-7-deazaguanine synthase (B2U4P9; physiological direction left-to-right; by sequence model)
- Shigella boydii serotype 4 (strain Sb227): queC, 7-cyano-7-deazaguanine synthase (Q325F7; physiological direction left-to-right; by sequence model)
- Shigella dysenteriae serotype 1 (strain Sd197): queC, 7-cyano-7-deazaguanine synthase (Q32JK2; physiological direction left-to-right; by sequence model)
- Shigella flexneri: queC, 7-cyano-7-deazaguanine synthase (Q83M51; physiological direction left-to-right; by sequence model)
- Shigella flexneri serotype 5b (strain 8401): queC, 7-cyano-7-deazaguanine synthase (Q0T7D9; physiological direction left-to-right; by sequence model)
- Shigella sonnei (strain Ss046): queC, 7-cyano-7-deazaguanine synthase (Q3Z4V4; physiological direction left-to-right; by sequence model)
- Shouchella clausii (strain KSM-K16) (Alkalihalobacillus clausii): queC, 7-cyano-7-deazaguanine synthase (Q5WG41; physiological direction left-to-right; by sequence model)
- Sinorhizobium fredii (strain NBRC 101917 / NGR234): queC, 7-cyano-7-deazaguanine synthase (Q6W2G5; physiological direction left-to-right; by sequence model)
- Sodalis glossinidius (strain morsitans): queC, 7-cyano-7-deazaguanine synthase (Q2NV74; physiological direction left-to-right; by sequence model)
- Solidesulfovibrio magneticus (strain ATCC 700980 / DSM 13731 / RS-1) (Desulfovibrio magneticus): queC, 7-cyano-7-deazaguanine synthase (C4XPJ3; physiological direction left-to-right; by sequence model)
- Sphingopyxis alaskensis (strain DSM 13593 / LMG 18877 / RB2256) (Sphingomonas alaskensis): queC2, 7-cyano-7-deazaguanine synthase 2 (Q1GPS4; physiological direction left-to-right; by sequence model); queC1, 7-cyano-7-deazaguanine synthase 1 (Q1GTF3; physiological direction left-to-right; by sequence model)
- Staphylococcus aureus (strain COL): queC, 7-cyano-7-deazaguanine synthase (Q5HHV8; physiological direction left-to-right; by sequence model)
- Staphylococcus aureus (strain JH1): queC, 7-cyano-7-deazaguanine synthase (A6TZJ0; physiological direction left-to-right; by sequence model)
- Staphylococcus aureus (strain JH9): queC, 7-cyano-7-deazaguanine synthase (A5IQR6; physiological direction left-to-right; by sequence model)
- Staphylococcus aureus (strain MRSA252): queC, 7-cyano-7-deazaguanine synthase (Q6GIT0; physiological direction left-to-right; by sequence model)
- Staphylococcus aureus (strain MSSA476): queC, 7-cyano-7-deazaguanine synthase (Q6GBB8; physiological direction left-to-right; by sequence model)
- Staphylococcus aureus (strain MW2): queC, 7-cyano-7-deazaguanine synthase (Q7A1I5; physiological direction left-to-right; by sequence model)
- Staphylococcus aureus (strain Mu3 / ATCC 700698): queC, 7-cyano-7-deazaguanine synthase (A7WZJ4; physiological direction left-to-right; by sequence model)
- Staphylococcus aureus (strain Mu50 / ATCC 700699): queC, 7-cyano-7-deazaguanine synthase (Q99VR1; physiological direction left-to-right; by sequence model)
- Staphylococcus aureus (strain N315): queC, 7-cyano-7-deazaguanine synthase (Q7A6U7; physiological direction left-to-right; by sequence model)
- Staphylococcus aureus (strain NCTC 8325 / PS 47): queC, 7-cyano-7-deazaguanine synthase (Q2G1X6; physiological direction left-to-right; by sequence model)
- Staphylococcus aureus (strain Newman): queC, 7-cyano-7-deazaguanine synthase (A6QF21; physiological direction left-to-right; by sequence model)
- Staphylococcus aureus (strain USA300 / TCH1516): queC, 7-cyano-7-deazaguanine synthase (A8YZY3; physiological direction left-to-right; by sequence model)
- Staphylococcus aureus (strain USA300): queC, 7-cyano-7-deazaguanine synthase (Q2FIS8; physiological direction left-to-right; by sequence model)
- Staphylococcus aureus (strain bovine RF122 / ET3-1): queC, 7-cyano-7-deazaguanine synthase (Q2YSL9; physiological direction left-to-right; by sequence model)
- Staphylococcus epidermidis (strain ATCC 12228 / FDA PCI 1200): queC, 7-cyano-7-deazaguanine synthase (Q8CTH8; physiological direction left-to-right; by sequence model)
- Staphylococcus epidermidis (strain ATCC 35984 / DSM 28319 / BCRC 17069 / CCUG 31568 / BM 3577 / RP62A): queC, 7-cyano-7-deazaguanine synthase (Q5HR20; physiological direction left-to-right; by sequence model)
- Staphylococcus haemolyticus (strain JCSC1435): queC, 7-cyano-7-deazaguanine synthase (Q4L4D0; physiological direction left-to-right; by sequence model)
- Staphylococcus saprophyticus subsp. saprophyticus (strain ATCC 15305 / DSM 20229 / NCIMB 8711 / NCTC 7292 / S-41): queC, 7-cyano-7-deazaguanine synthase (Q49VQ7; physiological direction left-to-right; by sequence model)
- Stenotrophomonas maltophilia (strain K279a): queC, 7-cyano-7-deazaguanine synthase (B2FRM5; physiological direction left-to-right; by sequence model)
- Stenotrophomonas maltophilia (strain R551-3): queC, 7-cyano-7-deazaguanine synthase (B4ST23; physiological direction left-to-right; by sequence model)
- Streptococcus mutans serotype c (strain ATCC 700610 / UA159): queC, 7-cyano-7-deazaguanine synthase (Q8DUK7; physiological direction left-to-right; by sequence model)
- Streptococcus thermophilus (strain ATCC BAA-250 / LMG 18311): queC, 7-cyano-7-deazaguanine synthase (Q5M4S5; physiological direction left-to-right; by sequence model)
- Streptococcus thermophilus (strain ATCC BAA-491 / LMD-9): queC, 7-cyano-7-deazaguanine synthase (Q03L16; physiological direction left-to-right; by sequence model)
- Streptococcus thermophilus (strain CNRZ 1066): queC, 7-cyano-7-deazaguanine synthase (Q5M064; physiological direction left-to-right; by sequence model)
- Stutzerimonas stutzeri (strain A1501) (Pseudomonas stutzeri): queC, 7-cyano-7-deazaguanine synthase (A4VN94; physiological direction left-to-right; by sequence model)
- Sulfolobus acidocaldarius (strain ATCC 33909 / DSM 639 / JCM 8929 / NBRC 15157 / NCIMB 11770): queC, 7-cyano-7-deazaguanine synthase (Q4JBY3; physiological direction left-to-right; by sequence model)
- Sulfurihydrogenibium sp. (strain YO3AOP1): queC, 7-cyano-7-deazaguanine synthase (B2V5L9; physiological direction left-to-right; by sequence model)
- Sulfurimonas denitrificans (strain ATCC 33889 / DSM 1251) (Thiomicrospira denitrificans (strain ATCC 33889 / DSM 1251)): queC, 7-cyano-7-deazaguanine synthase (Q30RN3; physiological direction left-to-right; by sequence model)
- Sulfurisphaera tokodaii (strain DSM 16993 / JCM 10545 / NBRC 100140 / 7) (Sulfolobus tokodaii): queC2, 7-cyano-7-deazaguanine synthase 2 (Q96Y49; physiological direction left-to-right; by sequence model); queC1, 7-cyano-7-deazaguanine synthase 1 (Q96ZD9; physiological direction left-to-right; by similarity)
- Sulfurovum sp. (strain NBC37-1): queC, 7-cyano-7-deazaguanine synthase (A6Q9Q9; physiological direction left-to-right; by sequence model)
- Synechococcus elongatus (strain ATCC 33912 / PCC 7942 / FACHB-805) (Anacystis nidulans R2): queC, 7-cyano-7-deazaguanine synthase (Q31NK6; physiological direction left-to-right; by sequence model)
- Synechococcus sp. (strain ATCC 27144 / PCC 6301 / SAUG 1402/1) (Anacystis nidulans): queC, 7-cyano-7-deazaguanine synthase (Q5N5K7; physiological direction left-to-right; by sequence model)
- Synechococcus sp. (strain CC9311): queC, 7-cyano-7-deazaguanine synthase (Q0I671; physiological direction left-to-right; by sequence model)
- Synechococcus sp. (strain CC9605): queC, 7-cyano-7-deazaguanine synthase (Q3AGF3; physiological direction left-to-right; by sequence model)
- Synechococcus sp. (strain CC9902): queC, 7-cyano-7-deazaguanine synthase (Q3AUG1; physiological direction left-to-right; by sequence model)
- Synechococcus sp. (strain RCC307): queC, 7-cyano-7-deazaguanine synthase (A5GWT8; physiological direction left-to-right; by sequence model)
- Synechococcus sp. (strain WH7803): queC, 7-cyano-7-deazaguanine synthase (A5GPN0; physiological direction left-to-right; by sequence model)
- Synechocystis sp. (strain ATCC 27184 / PCC 6803 / Kazusa): queC, 7-cyano-7-deazaguanine synthase (Q55468; physiological direction left-to-right; by sequence model)
- Syntrophobacter fumaroxidans (strain DSM 10017 / MPOB): queC, 7-cyano-7-deazaguanine synthase (A0LJR5; physiological direction left-to-right; by sequence model)
- Syntrophotalea carbinolica (strain DSM 2380 / NBRC 103641 / GraBd1) (Pelobacter carbinolicus): queC, 7-cyano-7-deazaguanine synthase (Q3A090; physiological direction left-to-right; by sequence model)
- Syntrophus aciditrophicus (strain SB): queC, 7-cyano-7-deazaguanine synthase (Q2LVL3; physiological direction left-to-right; by sequence model)
- Thermococcus kodakarensis (strain ATCC BAA-918 / JCM 12380 / KOD1) (Pyrococcus kodakaraensis (strain KOD1)): queC, 7-cyano-7-deazaguanine synthase (Q5JHU5; physiological direction left-to-right; by sequence model)
- Thermoplasma acidophilum (strain ATCC 25905 / DSM 1728 / JCM 9062 / NBRC 15155 / AMRC-C165): queC, 7-cyano-7-deazaguanine synthase (Q9HJL6; physiological direction left-to-right; by sequence model)
- Thermoplasma volcanium (strain ATCC 51530 / DSM 4299 / JCM 9571 / NBRC 15438 / GSS1): queC, 7-cyano-7-deazaguanine synthase (Q979P0; physiological direction left-to-right; by sequence model)
- Thermosynechococcus vestitus (strain NIES-2133 / IAM M-273 / BP-1): queC, 7-cyano-7-deazaguanine synthase (Q8DI59; physiological direction left-to-right; by sequence model)
- Thiobacillus denitrificans (strain ATCC 25259 / T1): queC, 7-cyano-7-deazaguanine synthase (Q3SGT8; physiological direction left-to-right; by sequence model)
- Trichodesmium erythraeum (strain IMS101): queC, 7-cyano-7-deazaguanine synthase (Q114E1; physiological direction left-to-right; by sequence model)
- Trichormus variabilis (strain ATCC 29413 / PCC 7937) (Anabaena variabilis): queC, 7-cyano-7-deazaguanine synthase (Q3MAK6; physiological direction left-to-right; by sequence model)
- Verminephrobacter eiseniae (strain EF01-2): queC, 7-cyano-7-deazaguanine synthase (A1WSR5; physiological direction left-to-right; by sequence model)
- Vesicomyosocius okutanii subsp. Calyptogena okutanii (strain HA): queC, 7-cyano-7-deazaguanine synthase (A5CWP9; physiological direction left-to-right; by sequence model)
- Vibrio campbellii (strain ATCC BAA-1116): queC, 7-cyano-7-deazaguanine synthase (A7MW43; physiological direction left-to-right; by sequence model)
- Vibrio cholerae serotype O1 (strain ATCC 39315 / El Tor Inaba N16961): queC, 7-cyano-7-deazaguanine synthase (Q9KS93; physiological direction left-to-right; by sequence model)
- Vibrio cholerae serotype O1 (strain ATCC 39541 / Classical Ogawa 395 / O395): queC, 7-cyano-7-deazaguanine synthase (A5F8G4; physiological direction left-to-right; by sequence model)
- Vibrio cholerae serotype O1 (strain M66-2): queC, 7-cyano-7-deazaguanine synthase (C3LM61; physiological direction left-to-right; by sequence model)
- Vibrio parahaemolyticus serotype O3:K6 (strain RIMD 2210633): queC, 7-cyano-7-deazaguanine synthase (Q87P80; physiological direction left-to-right; by sequence model)
- Vibrio vulnificus (strain CMCP6): queC, 7-cyano-7-deazaguanine synthase (Q8D985; physiological direction left-to-right; by sequence model)
- Vibrio vulnificus (strain YJ016): queC, 7-cyano-7-deazaguanine synthase (Q7ML86; physiological direction left-to-right; by sequence model)
- Wolinella succinogenes (strain ATCC 29543 / DSM 1740 / CCUG 13145 / JCM 31913 / LMG 7466 / NCTC 11488 / FDC 602W) (Vibrio succinogenes): queC, 7-cyano-7-deazaguanine synthase (Q7M8H4; physiological direction left-to-right; by sequence model)
- Xanthomonas campestris pv. campestris (strain 8004): queC, 7-cyano-7-deazaguanine synthase (Q4UXK8; physiological direction left-to-right; by sequence model)
- Xanthomonas campestris pv. campestris (strain ATCC 33913 / DSM 3586 / NCPPB 528 / LMG 568 / P 25): queC, 7-cyano-7-deazaguanine synthase (Q8P6F6; physiological direction left-to-right; by sequence model)
- Xanthomonas campestris pv. campestris (strain B100): queC, 7-cyano-7-deazaguanine synthase (B0RPZ6; physiological direction left-to-right; by sequence model)
- Xanthomonas citri pv. citri (strain 306): queC, 7-cyano-7-deazaguanine synthase (Q8PHW1; physiological direction left-to-right; by sequence model)
- Xanthomonas euvesicatoria pv. vesicatoria (strain 85-10) (Xanthomonas campestris pv. vesicatoria): queC, 7-cyano-7-deazaguanine synthase (Q3BQG4; physiological direction left-to-right; by sequence model)
- Xanthomonas oryzae pv. oryzae (strain KACC10331 / KXO85): queC, 7-cyano-7-deazaguanine synthase (Q5H288; physiological direction left-to-right; by sequence model)
- Xanthomonas oryzae pv. oryzae (strain MAFF 311018): queC, 7-cyano-7-deazaguanine synthase (Q2P553; physiological direction left-to-right; by sequence model)
- Xanthomonas oryzae pv. oryzae (strain PXO99A): queC, 7-cyano-7-deazaguanine synthase (B2STI7; physiological direction left-to-right; by sequence model)
- Xylella fastidiosa (strain 9a5c): queC, 7-cyano-7-deazaguanine synthase (Q9PCC3; physiological direction left-to-right; by sequence model)
- Xylella fastidiosa (strain M12): queC, 7-cyano-7-deazaguanine synthase (B0U2I4; physiological direction left-to-right; by sequence model)
- Xylella fastidiosa (strain M23): queC, 7-cyano-7-deazaguanine synthase (B2I4Y4; physiological direction left-to-right; by sequence model)
- Xylella fastidiosa (strain Temecula1 / ATCC 700964): queC, 7-cyano-7-deazaguanine synthase (Q87CW1; physiological direction left-to-right; by sequence model)
- Yersinia enterocolitica serotype O:8 / biotype 1B (strain NCTC 13174 / 8081): queC, 7-cyano-7-deazaguanine synthase (A1JNM3; physiological direction left-to-right; by sequence model)
- Yersinia pestis: queC, 7-cyano-7-deazaguanine synthase (Q8ZC72; physiological direction left-to-right; by sequence model)
- Yersinia pestis (strain Pestoides F): queC, 7-cyano-7-deazaguanine synthase (A4TPD5; physiological direction left-to-right; by sequence model)
- Yersinia pestis bv. Antiqua (strain Angola): queC, 7-cyano-7-deazaguanine synthase (A9QZP5; physiological direction left-to-right; by sequence model)
- Yersinia pestis bv. Antiqua (strain Antiqua): queC, 7-cyano-7-deazaguanine synthase (Q1C4L5; physiological direction left-to-right; by sequence model)
- Yersinia pestis bv. Antiqua (strain Nepal516): queC, 7-cyano-7-deazaguanine synthase (Q1CL58; physiological direction left-to-right; by sequence model)
- Yersinia pseudotuberculosis serotype I (strain IP32953): queC, 7-cyano-7-deazaguanine synthase (Q66DS7; physiological direction left-to-right; by sequence model)
- Yersinia pseudotuberculosis serotype IB (strain PB1/+): queC, 7-cyano-7-deazaguanine synthase (B2K6W4; physiological direction left-to-right; by sequence model)
- Yersinia pseudotuberculosis serotype O:1b (strain IP 31758): queC, 7-cyano-7-deazaguanine synthase (A7FLB7; physiological direction left-to-right; by sequence model)
- Yersinia pseudotuberculosis serotype O:3 (strain YPIII): queC, 7-cyano-7-deazaguanine synthase (B1JHR4; physiological direction left-to-right; by sequence model)
- Zymomonas mobilis subsp. mobilis (strain ATCC 31821 / ZM4 / CP4): queC, 7-cyano-7-deazaguanine synthase (Q5NNR3; physiological direction left-to-right; by sequence model)

Literature: PMID:26228534, PMID:19354300
